Ortholog: beta-1,3-galactosyl-O-glycosyl-glycoprotein beta-1,6-N-acetylglucosaminyltransferase
KEGG ortholog K00727
Symbol: GCNT1
EC: 2.4.1.102

Reactions catalysed:
  UDP-N-acetyl-D-glucosamine + Tn antigen <=> UDP + G00031 (R05910)
  UDP-N-acetyl-D-glucosamine + Thomsen-Friedenreich antigen <=> UDP + G00025 (R05912)

Pathways:
  Mucin type O-glycan biosynthesis (map00512)
  Metabolic pathways (map01100)

Modules:
  O-glycan biosynthesis, mucin type core (M00056)

Functional classification:
  KEGG Orthology (KO) > Brite Hierarchies > Protein families: metabolism > Glycosyltransferases
  Enzymes > 2. Transferases > 2.4  Glycosyltransferases > 2.4.1  Hexosyltransferases > 2.4.1.102  beta-1,3-galactosyl-O-glycosyl-glycoprotein beta-1,6-N-acetylglucosaminyltransferase
  Glycosyltransferases > Glycan extension > O-Glycan
  Glycosyltransferase reactions [br08203.html] > N-Acetylglucosaminyltransferase reactions

Genes in model organisms:
  Homo sapiens (human): GCNT1
  Mus musculus (house mouse): Gcnt1
  Caenorhabditis elegans (nematode): gly-15, gly-16
  Rattus norvegicus (rat): Gcnt1

Cross-references:
  GO: 0003829
  CAZy: GT14

References:
  Bierhuizen MF and Fukuda M. Expression cloning of a cDNA encoding UDP-GlcNAc:Gal beta 1-3-GalNAc-R (GlcNAc to GalNAc) beta 1-6GlcNAc transferase by gene transfer into CHO cells expressing polyoma large tumor antigen. Proc Natl Acad Sci U S A 89:9326-330 (1992) PMID:1329093
